Organism: Mus musculus

Receptors in cell-cell communication lists:
1. Npffr2 (Neuropeptide FF receptor 2): listed by Baccin 2020, Cain 2020, CellChatDB v2, CellTalkDB, ConnectomeDB2025, LIANA mouse consensus, NicheNet v1, OmniPath ligrecextra, Skelly 2018, Yuzwa 2016; [this ligand] signalling; secreted signaling; KEGG: mmu04080; inferred from the human pair; stimulation; secreted ligand; curators' verdict: not expressed; PMID 22709252, 10851242, 11024015, 11481330, 12609745, 11325787, 12421602
2. Npffr1: listed by Baccin 2020, Cain 2020, CellChatDB v2, CellTalkDB, ConnectomeDB2025, LIANA mouse consensus, NicheNet v1, Skelly 2018, Yuzwa 2016; [this ligand] signalling; secreted signaling; KEGG: mmu04080; inferred from the human pair; secreted ligand; curators' verdict: not expressed; PMID 22709252, 11024015, 11481330, 12242085, 17011599, 12421602
3. Mas1 (Proto-oncogene Mas): listed by ConnectomeDB2025, NicheNet v1; inferred from the human pair; PMID 25068582
4. Adra1a (Alpha-1A adrenergic receptor): listed by NicheNet v1; predicted
5. Adra1b (Alpha-1B adrenergic receptor): listed by NicheNet v1; predicted
6. Adra1d (Alpha-1D adrenergic receptor): listed by NicheNet v1; predicted
7. Agtr1a (Type-1 angiotensin II receptor A): listed by NicheNet v1; predicted
8. Avpr1a (Vasopressin V1a receptor): listed by NicheNet v1; predicted
9. Avpr1b (Vasopressin V1b receptor): listed by NicheNet v1; predicted
10. Bdkrb1 (B1 bradykinin receptor): listed by NicheNet v1; predicted
11. Bdkrb2 (B2 bradykinin receptor): listed by NicheNet v1; predicted
12. Casr (Extracellular calcium-sensing receptor): listed by NicheNet v1; predicted
13. Cckar (Cholecystokinin receptor type A): listed by NicheNet v1; predicted
14. Cckbr (Gastrin/cholecystokinin type B receptor): listed by NicheNet v1; predicted
15. Chrm1 (Muscarinic acetylcholine receptor M1): listed by NicheNet v1; predicted
16. Chrm3 (Muscarinic acetylcholine receptor M3): listed by NicheNet v1; predicted
17. Chrm5 (Muscarinic acetylcholine receptor M5): listed by NicheNet v1; predicted
18. Cysltr1 (Cysteinyl leukotriene receptor 1): listed by NicheNet v1; predicted
19. Cysltr2 (Cysteinyl leukotriene receptor 2): listed by NicheNet v1; predicted
20. E9Q468: listed by OmniPath ligrecextra; stimulation; PMID 11024015, 12242085, 12421602, 17011599
21. Ednra (Endothelin-1 receptor): listed by NicheNet v1; predicted
22. Ednrb (Endothelin receptor type B): listed by NicheNet v1; predicted
23. F2r (Proteinase-activated receptor 1): listed by NicheNet v1; predicted
24. F2rl1 (Proteinase-activated receptor 2): listed by NicheNet v1; predicted
25. F2rl2 (Proteinase-activated receptor 3): listed by NicheNet v1; predicted
26. F2rl3 (Proteinase-activated receptor 4): listed by NicheNet v1; predicted
27. Ffar1 (Free fatty acid receptor 1): listed by NicheNet v1; predicted
28. Ffar2 (Free fatty acid receptor 2): listed by NicheNet v1; predicted
29. Ffar3 (Free fatty acid receptor 3): listed by NicheNet v1; predicted
30. Fpr2 (Formyl peptide receptor 2): listed by NicheNet v1; predicted
31. Gcgr (Glucagon receptor): listed by NicheNet v1; predicted
32. Ghsr (Growth hormone secretagogue receptor type 1): listed by NicheNet v1; predicted
33. Gnrhr (Gonadotropin-releasing hormone receptor): listed by NicheNet v1; predicted
34. Gpr132 (Probable G protein-coupled receptor 132): listed by NicheNet v1; predicted
35. Gpr17 (Uracil nucleotide/cysteinyl leukotriene receptor): listed by NicheNet v1; predicted
36. Gpr4 (G protein-coupled receptor 4): listed by NicheNet v1; predicted
37. Gpr65 (G protein-coupled receptor 65): listed by NicheNet v1; predicted
38. Gpr68 (G protein-coupled receptor 68): listed by NicheNet v1; predicted
39. Gprc6a (G protein-coupled receptor family C group 6 member A): listed by NicheNet v1; predicted
40. Grm1 (Metabotropic glutamate receptor 1): listed by NicheNet v1; predicted
41. Grm5 (Metabotropic glutamate receptor 5): listed by NicheNet v1; predicted
42. Grpr (Gastrin-releasing peptide receptor): listed by NicheNet v1; predicted
43. Hcrtr1 (Orexin/Hypocretin receptor type 1): listed by NicheNet v1; predicted
44. Hcrtr2 (Orexin receptor type 2): listed by NicheNet v1; predicted
45. Hrh1 (Histamine H1 receptor): listed by NicheNet v1; predicted
46. Htr2a (5-hydroxytryptamine receptor 2A): listed by NicheNet v1; predicted
47. Htr2b (5-hydroxytryptamine receptor 2B): listed by NicheNet v1; predicted
48. Htr2c (5-hydroxytryptamine receptor 2C): listed by NicheNet v1; predicted
49. Kiss1r (KiSS-1 receptor): listed by NicheNet v1; predicted
50. Lpar1 (Lysophosphatidic acid receptor 1): listed by NicheNet v1; predicted
51. Lpar2 (Lysophosphatidic acid receptor 2): listed by NicheNet v1; predicted
52. Lpar3 (Lysophosphatidic acid receptor 3): listed by NicheNet v1; predicted
53. Lpar4 (Lysophosphatidic acid receptor 4): listed by NicheNet v1; predicted
54. Lpar5 (Lysophosphatidic acid receptor 5): listed by NicheNet v1; predicted
55. Lpar6 (Lysophosphatidic acid receptor 6): listed by NicheNet v1; predicted
56. Ltb4r1: listed by NicheNet v1; predicted
57. Ltb4r2 (Leukotriene B4 receptor 2): listed by NicheNet v1; predicted
58. Mchr1 (Melanin-concentrating hormone receptor 1): listed by NicheNet v1; predicted
59. Nmbr (Neuromedin-B receptor): listed by NicheNet v1; predicted
60. Nmur1 (Neuromedin-U receptor 1): listed by NicheNet v1; predicted
61. Nmur2 (Neuromedin-U receptor 2): listed by NicheNet v1; predicted
62. Npsr1 (Neuropeptide S receptor): listed by NicheNet v1; predicted
63. Ntsr1 (Neurotensin receptor type 1): listed by NicheNet v1; predicted
64. Ntsr2 (Neurotensin receptor type 2): listed by NicheNet v1; predicted
65. Opn4 (Melanopsin): listed by NicheNet v1; predicted
66. Oxtr (Oxytocin receptor): listed by NicheNet v1; predicted
67. P2ry1 (P2Y purinoceptor 1): listed by NicheNet v1; predicted
68. P2ry10 (Putative P2Y purinoceptor 10): listed by NicheNet v1; predicted
69. P2ry2 (P2Y purinoceptor 2): listed by NicheNet v1; predicted
70. P2ry6 (P2Y purinoceptor 6): listed by NicheNet v1; predicted
71. Prokr1 (Prokineticin receptor 1): listed by NicheNet v1; predicted
72. Prokr2 (Prokineticin receptor 2): listed by NicheNet v1; predicted
73. Ptafr (Platelet-activating factor receptor): listed by NicheNet v1; predicted
74. Ptger1 (Prostaglandin E2 receptor EP1 subtype): listed by NicheNet v1; predicted
75. Ptgfr (Prostaglandin F2-alpha receptor): listed by NicheNet v1; predicted
76. Qrfpr (Pyroglutamylated RF-amide peptide receptor): listed by NicheNet v1; predicted
77. Tacr1 (Substance-P receptor): listed by NicheNet v1; predicted
78. Tacr2 (Substance-K receptor): listed by NicheNet v1; predicted
79. Tacr3 (Neuromedin-K receptor): listed by NicheNet v1; predicted
80. Tbxa2r (Thromboxane A2 receptor): listed by NicheNet v1; predicted
81. Trhr (Thyrotropin-releasing hormone receptor): listed by NicheNet v1; predicted
82. Uts2r (Urotensin-2 receptor): listed by NicheNet v1; predicted
83. Xcr1 (Chemokine XC receptor 1): listed by NicheNet v1; predicted

Ligand: Npff
Protein name: Pro-FMRFamide-related neuropeptide FF